Organism: Brucella abortus (strain 2308)

Sub-pathway: NH(3) and pyruvate from D-alanine
Step 1 of 1: D-amino acid dehydrogenase, gene dadA (BAB2_0311), UniProt Q2YIL0, EC 1.4.99.-
  a D-alpha-amino acid + A + H2O = a 2-oxocarboxylate + AH2 + NH4(+) [RHEA:18125]
  Cofactors: FAD
  Function: Oxidative deamination of D-amino acids.

Pathway: D-alanine degradation (amino-acid degradation) in Brucella abortus (strain 2308).
